Organism: Pseudomonas aeruginosa PAO1
Source: PAMDB

Proteins:
Phosphatidylserine decarboxylase proenzyme (psd, PA4957); CDP-diacylglycerol--serine O-phosphatidyltransferase (pssA, PA4693)

Metabolites:
Hydrogen ion; Carbon dioxide; L-Serine; CMP

Pathway: phosphatidylethanolamine biosynthesis I (PWY-5669)